# Octacosan-1-ol
KEGG compound C08387
Also called: 1-Octacosanol; Octacosanol

Properties
- Formula: C28H58O
- Exact mass: 410.4488
- Mol weight: 410.76

Classification
- Lipids > FA  Fatty acyls > FA05 Fatty alcohols

Cross-references
- CAS: 557-61-9
- PubChem: 10583
- LIPIDMAPS: LMFA05000003
- KNApSAcK: C00001263
- PDB-CCD: O8N[PDBj]
- NIKKAJI: J10.708E
